RPS18P12 (Homo sapiens): relations recorded in Comparative Toxicogenomics Database

RPS18P12 is affected by chloropicrin [PMID 26352163]; methylparaben [PMID 31745603]; temozolomide [PMID 31758290].